Text mining of the figure suggests these Homo sapiens genes: LRP5, LRP6, APC, CTNNB1

Caption: The classic Wnt/β-catenin signaling pathway: mechanisms in closed and open states. A In the absence of Wnt ligands, the Wnt/β-catenin signaling pathway is in the off-state (OFF-State). At this time, a disruption complex consisting of GSK3β, Axin, APC, and CK1 phosphorylates β-catenin. The phosphorylated β-catenin is degraded by ubiquitination. In the nucleus, in the absence of β-catenin the LEF/TCF family of transcription factors binds to the transcriptional repressor Groucho and represses the expression of target genes. B Wnt /β-catenin signaling is active in the presence of Wnt ligand (ON-State), which binds to LRP5/6, Fed co-receptors, and subsequently recruits Axin, GSK3β, and Dvl, preventing the phosphorylation of β-catenin, and thus preventing the formation of the destruction complex. In the nucleus, β-catenin binds to transcription factors of the LEF/TCF family to promote target gene expression
Paper: Wnt/β-catenin signaling pathway: proteins' roles in osteoporosis and cancer diseases and the regulatory effects of natural compounds on osteoporosis. Xiaohao Wang, et al. Mol Med. 2024;30(NA). PMC11520425, F1
Pathway figure: Classic Wnt/Beta-catenin signaling pathway: mechanisms in closed and open states
